Cdkn1b (MGI:MGI:104565)
Organism: Mus musculus
Type: Gene Ontology causal activity model

Annotated activities:
- Cdkn1b has cyclin-dependent protein serine/threonine kinase inhibitor activity [direct assay: PMID 8033213]
- Cdkn1b acts causally upstream of or within regulation of cell migration [direct assay: PMID 15652749]
- Cdkn1b acts causally upstream of or within negative regulation of epithelial cell proliferation involved in prostate gland development [mutant phenotype: PMID 16014817]
- Cdkn1b acts causally upstream of or within negative regulation of epithelial cell proliferation [mutant phenotype: PMID 10079221]
- Cdkn1b acts causally upstream of or within sensory perception of sound [mutant phenotype: PMID 10079221]
- Cdkn1b acts causally upstream of or within regulation of exit from mitosis [genetic interaction: PMID 9784491]
- Cdkn1b acts causally upstream of or within regulation of mitotic cell cycle [direct assay: PMID 8033213]
- Cdkn1b acts causally upstream of or within regulation of lens fiber cell differentiation [genetic interaction: PMID 9784491]
- Cdkn1b acts causally upstream of or within positive regulation of cell population proliferation [mutant phenotype: PMID 12759355]
- Cdkn1b acts causally upstream of or within placenta development [genetic interaction: PMID 9784491]
- Cdkn1b acts causally upstream of or within potassium ion transport [genetic interaction: PMID 16393152]
- Cdkn1b acts causally upstream of or within negative regulation of cyclin-dependent protein serine/threonine kinase activity [direct assay: PMID 12130539]
- Cdkn1b acts causally upstream of or within Notch signaling pathway [direct assay: PMID 25535395]
- Cdkn1b acts causally upstream of or within obsolete cellular response to organic cyclic compound [direct assay: PMID 19056892]
- Cdkn1b acts causally upstream of or within positive regulation of microtubule polymerization [genetic interaction: PMID 15652749]
- Cdkn1b acts causally upstream of or within negative regulation of apoptotic process [mutant phenotype: PMID 16014817]
- Cdkn1b acts causally upstream of or within cellular response to antibiotic [direct assay: PMID 19056892]
- Cdkn1b acts causally upstream of or within negative regulation of cell population proliferation [mutant phenotype: PMID 11751454]
- Cdkn1b acts causally upstream of or within cellular response to lithium ion [sequence orthology: PMID 19056892]
- Cdkn1b acts causally upstream of or within inner ear development [mutant phenotype: PMID 10079221]
- Cdkn1b has protein binding; input Stmn1 [physical interaction: PMID 15652749]
- Cdkn1b has protein binding; input Ccnd2 [physical interaction: PMID 8033213]
- Cdkn1b has protein binding; input Ccnd3 [physical interaction: PMID 8033213]
- Cdkn1b has protein binding; input Cul4a [physical interaction: PMID 16467204]
- Cdkn1b has protein binding; input Ccnd1 [physical interaction: PMID 8033213]
- Cdkn1b has protein binding; input Cdk2 [physical interaction: PMID 8033213]
- Cdkn1b has protein binding; input Nup50 [physical interaction: PMID 10891500]
- Cdkn1b has protein binding; input Cdk4 [physical interaction: PMID 8033213]
Other statements:
- Cdkn1b (located in cytoplasm (part of fibroblast)) [direct assay: PMID 15652749]
- Cdkn1b (located in cytoplasm) [direct assay: PMID 21300049]
- Cdkn1b (located in cytosol) [direct assay: PMID 15964824]
- Cdkn1b (located in nucleus (part of fibroblast)) [direct assay: PMID 15652749]
- Cdkn1b (located in nucleus (part of type B pancreatic cell; part of islets of Langerhans)) [direct assay: PMID 16195383]
- Cdkn1b (located in nucleus) [direct assay: PMID 19056892]